pyrimidine ribonucleotides interconversion

Organism: Arabidopsis thaliana
Source: AraCyc 15.0

Steps:
1. 2 H2O + UTP => 2 H+ + 2 phosphate + UMP (EC 3.6.1.5; RXN-12199)
   no enzyme is linked to this step in the database
   follows step 5
2. UDP + H2O => phosphate + UMP + H+ (EC 3.6.1.6; RXN-12197)
   no enzyme is linked to this step in the database
   follows step 3
3. ATP + UMP => ADP + UDP (EC 2.7.4.22, 2.7.4.14; RXN-12002)
   enzyme: UMP kinase, encoded by AT3G10030.1, AT3G60961.1, AT3G60180.1, AT3G18680.2, AT4G25280.1; evidence: computational
   enzyme: UMP kinase, encoded by AT5G26667.1; inhibited by 5',5'''-diadenosine pentaphosphate (competitive); Km ATP 29.3 µM, UMP 152.9 µM; evidence: experimental, PMID 9576794, 9784243
   follows step 1
4. H2O + UTP => H+ + phosphate + UDP (EC 3.6.1.15; RXN-12196)
   enzyme: UTP phosphatase, encoded by AT5G66005.3; evidence: computational
   follows step 5
5. UDP + ATP => UTP + ADP (EC 2.7.4.6; UDPKIN-RXN)
   enzyme: nucleoside-diphosphate kinase, encoded by AT4G09320.1; evidence: computational
   enzyme: nucleoside-diphosphate kinase, encoded by AT5G63310.1; evidence: experimental, PMID 15465053, 15561724, 12506203, 15927941
   follows step 3
6. ATP + UTP + L-glutamine + H2O => 2 H+ + ADP + phosphate + CTP + L-glutamate (EC 6.3.4.2; CTPSYN-RXN)
   enzyme: CTP synthase, encoded by AT2G34890.1, AT4G20320.1, AT1G30820.1, AT3G12670.1, AT4G02120.2; evidence: computational
7. H2O + CTP => H+ + phosphate + CDP (EC 3.6.1.15; RXN-12195)
   enzyme: CTP phosphatase, encoded by AT5G66005.3; evidence: computational
8. CTP + ADP <=> CDP + ATP (EC 2.7.4.6; CDPKIN-RXN)
   enzyme: nucleoside-diphosphate kinase, encoded by AT5G63310.1; evidence: experimental, PMID 15465053, 15561724, 12506203, 15927941
   enzyme: nucleoside-diphosphate kinase, encoded by AT4G09320.1; evidence: computational
   follows step 6
9. CDP + H2O => phosphate + CMP + H+ (EC 3.6.1.6; RXN-12198)
   no enzyme is linked to this step in the database
   follows step 7, 11
10. 2 H2O + CTP => 2 H+ + 2 phosphate + CMP (EC 3.6.1.5; RXN-12200)
   no enzyme is linked to this step in the database
   follows step 6
11. ATP + CMP => ADP + CDP (EC 2.7.4.14, 2.7.4.25; RXN-11832)
   enzyme: UMP/CMP kinase, encoded by AT4G25280.1; evidence: computational
   enzyme: AT3G60961.1, encoded by AT3G60961.1; evidence: computational
   enzyme: AT3G60180.1, encoded by AT3G60180.1; evidence: computational
   enzyme: cytidylate kinase, encoded by AT5G26667.1; evidence: experimental, PMID 9784243
   enzyme: cytidylate kinase, encoded by AT5G26667.1; evidence: experimental, PMID 9576794, 9784243
   enzyme: AT5G26667.1, encoded by AT5G26667.1; evidence: computational
   follows step 9

Genes (25): AT3G10030, AT3G60961, AT3G60180, PYR6, AT3G18680, AT4G25280, AT5G66005, NDPK1, NDPK2, AT2G34890, AT4G20320, AT1G30820, emb2742, AT4G02120, AT4G23900, AT1G17410, AT4G23895, NDPK3, APY2, APY1, AT2G02970, AT1G14250, AT4G19180, AT1G14230, AT1G14240

Identifier: PWY-5687
Synonyms: pyrimidine biosynthesis
Pathway class: Pyrimidine Nucleotide Biosynthesis
Evidence: experimental
References: PMID 16669783

Summary:
General Background

Pyrimidine and purine nucleotides represent fundamental compounds central to both primary metabolism and many aspects of secondary plant metabolism. Involved in many cellular processes, pyrimidines are considered of vital importance for growth, development and reproduction [PMID 16669783, 9576794]. The de novo biosynthesis of pyrimidine ribonucleotides gives rise to uridine-5'-phosphate (UMP) from which all other pyrimidines within the cell are derived. Further phosphotransfer and nucleotide modification reactions (illustrated in this pathway) convert the monophosphate to diphosphate and triphosphate nucleotides. UDP is of special importance as it serves as a glycosyl carrier in a plethora of reactions involved in many primary and secondary metabolism pathways.

About This Pathway

The pyrimidine nucleotide metabolism enclosing phosphotransfer and nucleotide modification routes appears to connect to a network of interacting metabolic pathways involved in growth and development which is not well understood [PMID 15561724].

The first enzyme of the pathway, uridylate kinase, catalyzes the phosphorylation of UMP to form UDP. The enzyme from plants catalyzes both the formation of UDP and CDP from their corresponding monophosphates, and was thus named UMP/CMP kinase [PMID 15604701]. The conserved glycine-rich sequence GGPG(S/A)GK, a hallmark for all eukaryotic monophosphokinases [PMID 17143579], has been found of significant importance for ATP binding and enzyme catalysis [PMID 1303803].

The next enzyme in the pathway, nucleoside diphosphate kinase (NDK), catalyzes a reaction in which the terminal phosphate of a nucleoside-triphosphate is transferred to a nucleoside-diphosphate - in this case, the transfer of a phosphate from ATP to UDP, forming UTP. The enzyme has a broad substrate specificity, and is involved in the biosynthesis of several nucleoside-triphosphates, including formation of CTP from CDP. In Arabidopsis thaliana the enzyme is encoded by a small gene family and has been demonstrated to mediate polar auxin transport in plants [PMID 15927941] and interact with other proteins conferring stress tolerance [PMID 12506203].

Interconversion between thymidine and cytidine nucleosides is made possible by the glutamine (or ammonia)-dependnet enzyme CTP synthetase.
